Candidate Homo sapiens genes, from OCR of the figure and alias matching: ALPK2, PRPF6, NES, TPI1, TKFC, AN, ALDOA, ALDOB, ALDOC, ABCD1, ADFN, GPT, DPAGT1, AVP, ADH1A, ADH1B, ADH1C, ADH4, ADH5, ADH6, ADH7, ADHFE1

Caption: Relative quantification of mRNA of wildtype and no.7 in SD and in SD/YNBG under aerobic conditions. Shown data are the relative mRNA levels normalized by the level of RDN18 as a housekeeping gene and by level of each gene of wildtype and no.7 under different media (SD and YNBG) at the exponential phase. The relative mRNA levels of wildtype in SD, no.7 in SD, and no.7 in YNBG are shown as blue, orange, and gray bars, respectively. Error bars indicate the SD of six replicate experiments (n = 6). The metabolic map is divided into three parts mainly including the (a) glucose–glycerol pathway, (b) pyruvate-ethanol pathway, and (c) TCA cycle. The same-colored star marks in same figures mean transcription levels of the same enzymes; same-colored circles marks in (a,b) mean transcription levels of the same enzymes, especially ALDs and ADHs.
Paper: Estimation of Carbon Metabolism in Saccharomyces cerevisiae Acclimatized to Glycerol Assimilation with Quantitative PCR. Akihito Nakanishi, et al. Microorganisms. 2022 Jun;10(6):1173. PMC9231053, F5a
Pathway figure: Estimation of Carbon Metabolism in Saccharomyces cerevisiae Acclimatized to Glycerol Assimilation with Quantitative PCR
